# Fumarate hydratase class II (fumC, PA0854); also called Fumarase C

Organism: Pseudomonas aeruginosa PAO1
Location: Cytoplasm
General function: Involved in fumarate hydratase activity
Specific function: (S)-malate = fumarate + H(2)O

## Metabolites
Fumaric acid; L-Malic acid; Water

## Gene Ontology
Component: macromolecular complex; protein complex; tricarboxylic acid cycle enzyme complex
Function: carbon-oxygen lyase activity; catalytic activity; fumarate hydratase activity; hydro-lyase activity; lyase activity
Process: acetyl-CoA catabolic process; acetyl-CoA metabolic process; carboxylic acid metabolic process; cellular metabolic process; coenzyme metabolic process; cofactor metabolic process; dicarboxylic acid metabolic process; fumarate metabolic process; metabolic process; organic acid metabolic process; oxoacid metabolic process; tricarboxylic acid cycle